# yybP-ykoY regulon

Organism: Deinococcus deserti VCD115
Source: RegPrecise 3
Regulator type: RNA regulatory element
Size: 1 genes in 1 operons
Method: comparative genomics reconstruction; positions are relative to the first gene's start codon

Regulated operons:
- ykoY. Element: TTTCACAATTCCGGG... at -213 (score 31.6). Genes: ykoY (Deide_1p00590): Membrane protein TerC, possibly involved in tellurium resistance.

Regulator family: RF00080
Regulog: yybP-ykoY - Deinococcus-Thermus
